Reaction: gamma-pentachlorocyclohexene chloride-lyase
KEGG reaction R05387

[Equation]
gamma-Pentachlorocyclohexene <=> 1,3,4,6-Tetrachloro-1,4-cyclohexadiene + Hydrochloric acid

[Compounds]
* Hydrochloric acid (C01327, HCl)
* gamma-Pentachlorocyclohexene (C06596, C6H5Cl5)
* 1,3,4,6-Tetrachloro-1,4-cyclohexadiene (C06597, C6H4Cl4)

[Substrate-product pairs]
* gamma-Pentachlorocyclohexene / 1,3,4,6-Tetrachloro-1,4-cyclohexadiene (RC01353)

[Pathways]
* Chlorocyclohexane and chlorobenzene degradation (map00361)
* Metabolic pathways (map01100)
* Microbial metabolism in diverse environments (map01120)

[Enzymes]
* (EC 4.5.1.-)

[Orthologs]
* gamma-hexachlorocyclohexane dehydrochlorinase (linA, K15236)

[Cross-references]
* RHEA: 12155

[References]
* Nagata Y et al. Isolation and characterization of Tn5-induced mutants of Pseudomonas paucimobilis UT26 defective in gamma-hexachlorocyclohexane dehydrochlorinase (LinA). Biosci Biotechnol Biochem 57:703-9 (1993) PMID:7686793
